Decreased proliferation of cortical neural progenitor cells leads to Reduced cortical thickness
Key event relationship 3126, AOP-Wiki
Upstream event: Decreased proliferation of cortical neural progenitor cells
Downstream event: Reduced cortical thickness

Part of:
- Retinoic acid receptor agonism during neurodevelopment leading to microcephaly (AOP 523)